A KEGG ortholog group

Diseases:
- Primary ciliary dyskinesia (H00564)

Functional classification:
- KEGG Orthology (KO) > Brite Hierarchies > Protein families: signaling and cellular processes > Cilium and associated proteins
- KEGG Orthology (KO) > Brite Hierarchies > Protein families: signaling and cellular processes > Cytoskeleton proteins
- Cilium and associated proteins > Motile cilia and associated proteins > Dynein assembly factors
- Cytoskeleton proteins > Eukaryotic cytoskeleton proteins > Microtubules > Tubulin-binding proteins > Dyneins > Dynein-related proteins

This ortholog is leucine-rich repeat-containing protein 56.
KEGG ortholog K25425
Symbol: LRRC56

Genes in model organisms:
- Homo sapiens (human): LRRC56
- Mus musculus (house mouse): Lrrc56
- Drosophila melanogaster (fruit fly): CG14185
- Rattus norvegicus (rat): Lrrc56
- Danio rerio (zebrafish): lrrc56

References:
- Bonnefoy S et al. Biallelic Mutations in LRRC56, Encoding a Protein Associated with Intraflagellar Transport, Cause Mucociliary Clearance and Laterality Defects. Am J Hum Genet 103:727-739 (2018) doi:10.1016/j.ajhg.2018.10.003
